Organism: Homo sapiens

Subunits
Probable global transcription activator SNF2L2 (SMARCA2, UniProt P51531), EC 3.6.4.-. Transcriptional coactivator cooperating with nuclear hormone receptors to potentiate transcriptional activation. Belongs to the neural progenitors-specific chromatin remodeling complex (npBAF complex) and the neuron-specific chromatin remodeling complex (nBAF complex). During neural development a switch from a stem/progenitor to a postmitotic chromatin remodeling mechanism occurs as neurons exit the cell cycle and become committed to their adult state. The transition from proliferating neural stem/progenitor cells to postmitotic neurons requires a switch in subunit composition of the npBAF and nBAF complexes. As neural progenitors exit mitosis and differentiate into neurons, npBAF complexes which contain ACTL6A/BAF53A and PHF10/BAF45A, are exchanged for homologous alternative ACTL6B/BAF53B and DPF1/BAF45B or DPF3/BAF45C subunits in neuron-specific complexes (nBAF). The npBAF complex is essential for the self-renewal/proliferative capacity of the multipotent neural stem cells. The nBAF complex along with CREST plays a role regulating the activity of genes essential for dendrite growth (By similarity).
Transcription activator BRG1 (SMARCA4, UniProt P51532), EC 3.6.4.-. Transcriptional coactivator cooperating with nuclear hormone receptors to potentiate transcriptional activation. Component of the CREST-BRG1 complex, a multiprotein complex that regulates promoter activation by orchestrating a calcium-dependent release of a repressor complex and a recruitment of an activator complex. In resting neurons, transcription of the c-FOS promoter is inhibited by BRG1-dependent recruitment of a phospho-RB1-HDAC repressor complex. Upon calcium influx, RB1 is dephosphorylated by calcineurin, which leads to release of the repressor complex. At the same time, there is increased recruitment of CREBBP to the promoter by a CREST-dependent mechanism, which leads to transcriptional activation. The CREST-BRG1 complex also binds to the NR2B promoter, and activity-dependent induction of NR2B expression involves a release of HDAC1 and recruitment of CREBBP. Belongs to the neural progenitors-specific chromatin remodeling complex (npBAF complex) and the neuron-specific chromatin remodeling complex (nBAF complex). During neural development a switch from a stem/progenitor to a post-mitotic chromatin remodeling mechanism occurs as neurons exit the cell cycle and become committed to their adult state. The transition from proliferating neural stem/progenitor cells to post-mitotic neurons requires a switch in subunit composition of the npBAF and nBAF complexes. As neural progenitors exit mitosis and differentiate into neurons, npBAF complexes which contain ACTL6A/BAF53A and PHF10/BAF45A, are exchanged for homologous alternative ACTL6B/BAF53B and DPF1/BAF45B or DPF3/BAF45C subunits in neuron-specific complexes (nBAF). The npBAF complex is essential for the self-renewal/proliferative capacity of the multipotent neural stem cells. The nBAF complex along with CREST plays a role regulating the activity of genes essential for dendrite growth. SMARCA4/BAF190A may promote neural stem cell self-renewal/proliferation by enhancing Notch-dependent proliferative signals, while concurrently making the neural stem cell insensitive to SHH-dependent differentiating cues (By similarity). Acts as a corepressor of ZEB1 to regulate E-cadherin transcription and is required for induction of epithelial-mesenchymal transition (EMT) by ZEB1.
SWI/SNF-related matrix-associated actin-dependent regulator of chromatin subfamily B member 1 (SMARCB1, UniProt Q12824). Core component of the BAF (hSWI/SNF) complex. This ATP-dependent chromatin-remodeling complex plays important roles in cell proliferation and differentiation, in cellular antiviral activities and inhibition of tumor formation. The BAF complex is able to create a stable, altered form of chromatin that constrains fewer negative supercoils than normal. This change in supercoiling would be due to the conversion of up to one-half of the nucleosomes on polynucleosomal arrays into asymmetric structures, termed altosomes, each composed of 2 histones octamers. Stimulates in vitro the remodeling activity of SMARCA4/BRG1/BAF190A. Involved in activation of CSF1 promoter. Belongs to the neural progenitors-specific chromatin remodeling complex (npBAF complex) and the neuron-specific chromatin remodeling complex (nBAF complex). During neural development a switch from a stem/progenitor to a post-mitotic chromatin remodeling mechanism occurs as neurons exit the cell cycle and become committed to their adult state. The transition from proliferating neural stem/progenitor cells to post-mitotic neurons requires a switch in subunit composition of the npBAF and nBAF complexes. As neural progenitors exit mitosis and differentiate into neurons, npBAF complexes which contain ACTL6A/BAF53A and PHF10/BAF45A, are exchanged for homologous alternative ACTL6B/BAF53B and DPF1/BAF45B or DPF3/BAF45C subunits in neuron-specific complexes (nBAF). The npBAF complex is essential for the self-renewal/proliferative capacity of the multipotent neural stem cells. The nBAF complex along with CREST plays a role regulating the activity of genes essential for dendrite growth (By similarity). Plays a key role in cell-cycle control and causes cell cycle arrest in G0/G1.
SWI/SNF complex subunit SMARCC1 (SMARCC1, UniProt Q92922). Involved in transcriptional activation and repression of select genes by chromatin remodeling (alteration of DNA-nucleosome topology). May stimulate the ATPase activity of the catalytic subunit of the complex. Belongs to the neural progenitors-specific chromatin remodeling complex (npBAF complex) and the neuron-specific chromatin remodeling complex (nBAF complex). During neural development a switch from a stem/progenitor to a post-mitotic chromatin remodeling mechanism occurs as neurons exit the cell cycle and become committed to their adult state. The transition from proliferating neural stem/progenitor cells to post-mitotic neurons requires a switch in subunit composition of the npBAF and nBAF complexes. As neural progenitors exit mitosis and differentiate into neurons, npBAF complexes which contain ACTL6A/BAF53A and PHF10/BAF45A, are exchanged for homologous alternative ACTL6B/BAF53B and DPF1/BAF45B or DPF3/BAF45C subunits in neuron-specific complexes (nBAF). The npBAF complex is essential for the self-renewal/proliferative capacity of the multipotent neural stem cells. The nBAF complex along with CREST plays a role regulating the activity of genes essential for dendrite growth (By similarity).
SWI/SNF complex subunit SMARCC2 (SMARCC2, UniProt Q8TAQ2). Involved in transcriptional activation and repression of select genes by chromatin remodeling (alteration of DNA-nucleosome topology). Can stimulate the ATPase activity of the catalytic subunit of these complexes. May be required for CoREST dependent repression of neuronal specific gene promoters in non-neuronal cells. Belongs to the neural progenitors-specific chromatin remodeling complex (npBAF complex) and the neuron-specific chromatin remodeling complex (nBAF complex). During neural development a switch from a stem/progenitor to a post-mitotic chromatin remodeling mechanism occurs as neurons exit the cell cycle and become committed to their adult state. The transition from proliferating neural stem/progenitor cells to post-mitotic neurons requires a switch in subunit composition of the npBAF and nBAF complexes. As neural progenitors exit mitosis and differentiate into neurons, npBAF complexes which contain ACTL6A/BAF53A and PHF10/BAF45A, are exchanged for homologous alternative ACTL6B/BAF53B and DPF1/BAF45B or DPF3/BAF45C subunits in neuron-specific complexes (nBAF). The npBAF complex is essential for the self-renewal/proliferative capacity of the multipotent neural stem cells. The nBAF complex along with CREST plays a role regulating the activity of genes essential for dendrite growth (By similarity).
SWI/SNF-related matrix-associated actin-dependent regulator of chromatin subfamily D member 1 (SMARCD1, UniProt Q96GM5). Involved in chromatin remodeling. Belongs to the neural progenitors-specific chromatin remodeling complex (npBAF complex) and the neuron-specific chromatin remodeling complex (nBAF complex). During neural development a switch from a stem/progenitor to a post-mitotic chromatin remodeling mechanism occurs as neurons exit the cell cycle and become committed to their adult state. The transition from proliferating neural stem/progenitor cells to post-mitotic neurons requires a switch in subunit composition of the npBAF and nBAF complexes. As neural progenitors exit mitosis and differentiate into neurons, npBAF complexes which contain ACTL6A/BAF53A and PHF10/BAF45A, are exchanged for homologous alternative ACTL6B/BAF53B and DPF1/BAF45B or DPF3/BAF45C subunits in neuron-specific complexes (nBAF). The npBAF complex is essential for the self-renewal/proliferative capacity of the multipotent neural stem cells. The nBAF complex along with CREST plays a role regulating the activity of genes essential for dendrite growth (By similarity). Has a strong influence on vitamin D-mediated transcriptional activity from an enhancer vitamin D receptor element (VDRE). May be a link between mammalian SWI-SNF-like chromatin remodeling complexes and the vitamin D receptor (VDR) heterodimer. Mediates critical interactions between nuclear receptors and the BRG1/SMARCA4 chromatin-remodeling complex for transactivation.
SWI/SNF-related matrix-associated actin-dependent regulator of chromatin subfamily E member 1 (SMARCE1, UniProt Q969G3). Involved in transcriptional activation and repression of select genes by chromatin remodeling (alteration of DNA-nucleosome topology). Belongs to the neural progenitors-specific chromatin remodeling complex (npBAF complex) and the neuron-specific chromatin remodeling complex (nBAF complex). During neural development a switch from a stem/progenitor to a post-mitotic chromatin remodeling mechanism occurs as neurons exit the cell cycle and become committed to their adult state. The transition from proliferating neural stem/progenitor cells to post-mitotic neurons requires a switch in subunit composition of the npBAF and nBAF complexes. As neural progenitors exit mitosis and differentiate into neurons, npBAF complexes which contain ACTL6A/BAF53A and PHF10/BAF45A, are exchanged for homologous alternative ACTL6B/BAF53B and DPF1/BAF45B or DPF3/BAF45C subunits in neuron-specific complexes (nBAF). The npBAF complex is essential for the self-renewal/proliferative capacity of the multipotent neural stem cells. The nBAF complex along with CREST plays a role regulating the activity of genes essential for dendrite growth (By similarity). Required for the coactivation of estrogen responsive promoters by Swi/Snf complexes and the SRC/p160 family of histone acetyltransferases (HATs). Also specifically interacts with the CoREST corepressor resulting in repression of neuronal specific gene promoters in non-neuronal cells.

Enzyme or complex: BAF complex 1